MNXR116880: 9,9'-dicis-zeta-carotene desaturase

Reaction: 7,7',9,9'-tetra-cis-lycopene (MNXM1094326) + an electron-transfer quinol (MNXM162252) = 7,9,9'-tri-cis-neurosporene (MNXM1370533) + an electron-transfer quinone (MNXM2824)
Mass and charge balanced.
Compounds:
- 7,7',9,9'-tetra-cis-lycopene (MNXM1094326; chebi:62466), C40H56, charge 0, SMILES CC(C)=CCC/C(C)=C/C=C\C(C)=C/C=C/C(C)=C/C=C/C=C(C)/C=C/C=C(C)\C=C/C=C(\C)CCC=C(C)C
- an electron-transfer quinol (MNXM162252; metacycM:ETR-Quinols), C6H2O2*4, charge 0, SMILES [*]C1=C([*])C(O)=C([*])C([*])=C1O
- 7,9,9'-tri-cis-neurosporene (MNXM1370533; chebi:62463), C40H58, charge 0, SMILES CC(C)=CCC/C(C)=C/C=C\C(C)=C/C=C/C(C)=C/C=C/C=C(C)/C=C/C=C(/C)CC/C=C(\C)CCC=C(C)C
- an electron-transfer quinone (MNXM2824; metacycM:ETR-Quinones), C6O2*4, charge 0, SMILES [*]C1=C([*])C(=O)C([*])=C([*])C1=O

The same reaction in each source database:
- MetaCyc RXN-11357 (9,9'-dicis-zeta-carotene desaturase; 9,9'-dicis-zeta-corotene:quinone oxidoreductase; ZDS; zeta-carotene desaturase): 7,9,9'-cis-neurosporene + an electron-transfer quinone => prolycopene + an electron-transfer quinol
- ModelSEED rxn21697 (zeta-carotene desaturase; 9,9'-dicis-zeta-carotene desaturase; 9,9'-dicis-zeta-corotene:quinone oxidoreductase; RXN-11357.c; ZDS): 7,9,9'-tricis-Neurosporene + ETR-Quinones = 7,9,7',9'-Tetra-cis-lycopene + ETR-Quinols
